Reaction: adenosylcob(III)inamide-GDP (MNXM1101279) + 5-methylbenzimidazole ribotide phosphate (MNXM818821) = GMP (MNXM1101285) + 2 H(+) (MNXM1) + 5-methylbenzimidazolyl cobamide 5'-phosphate (MNXM818822)
Mass and charge balanced.

The same reaction in each source database:
- MetaCyc: adenosylcobinamide-GDP + 5-methylbenzimidazole ribotide phosphate => Coalpha-[alpha-(5-methylbenzimidazolyl)]-Cobeta-adenosylcobamide 5'-phosphate + GMP + H+
- ModelSEED: Adenosylcobinamide-GDP + 5-methylbenzimidazole ribotide phosphate = H+ + GMP + 5-methylbenzimidazolyl cobamide 5'-phosphate

Names: adenosylcobinamide-GDP ribazoletransferase
EC numbers: 2.7.8.26 (adenosylcobinamide-GDP ribazoletransferase)
Source identifiers: MetaCyc RXN-19307, ModelSEED rxn45110
MetaNetX MNXR186112
